A KEGG ortholog group

The ortholog described above: RAD9, HUS1, RAD1-interacting nuclear orphan protein 1
KEGG ortholog K29287
Symbol: RHNO1
